Host responses to Candida albicans: Th17 cells and mucosal candidiasis
PMC2892252

Candidate Homo sapiens genes, from OCR of the figure and alias matching: CD4, IL1B, STAT3, IL17A
